Metabolic pathways in liver disease omega-3 PUFA metabolites prevent steatosis while mitochondrial folate metabolism sustains fibrosis
Precision nutrition for NAFLD: a mechanistic rationale for targeting the cytokine landscape. Amin Ullah, et al. Front Cell Dev Biol. 2026 Apr 01;14(NA). PMC13079653, F1

Metabolic pathways in liver disease ω-3 PUFA metabolites prevent steatosis while mitochondrial folate metabolism sustains fibrosis. (A) ω-3 PUFA metabolites attenuate adipose inflammation to protect against short-term high-fat diet (HFD)-induced hepatic steatosis. Short-term HFD triggers macrophage infiltration and pro-inflammatory cytokine release (TNFα, IL-1β, IL-6, CCL2) in adipose tissue, promoting hepatic steatosis via disrupted lipid metabolism. ω-3 PUFA supplementation generates metabolites (e.g., 17,18-EEQ, 5-HEPE, 9-HEPE) that inhibit palmitate-induced JNK activation in macrophages. This reduces adipose inflammation and its downstream effects on the liver, preventing steatosis (Solid arrows: induction; blunted red lines: inhibition). (B) Mitochondrial folate metabolism sustains profibrotic TGF-β1 signaling in hepatic stellate cells (HSCs). In HSCs, mitochondrial folate metabolism supports the persistence of TGF-β1 signaling by depleting α-linolenic acid (ALA) and enhancing TGF-β receptor 1 (TGF-βR1) expression. This establishes a feed-forward loop that amplifies the profibrotic activity of TGF-β1. Inhibition of mitochondrial folate metabolism interrupts this loop, weakening sustained TGF-β1 signaling and promoting the restoration of HSC quiescence and homeostasis

Text mining of the figure suggests these Homo sapiens genes: SLC25A32, SHMT2, MTHFD2, TGFBR1
